vanillate/4-hydroxybenzoate decarboxylase subunit C
KEGG ortholog K01612
Symbol: bsdC
EC: 4.1.1.-, 4.1.1.61

Reactions catalysed
4-Hydroxybenzoate <=> Phenol + CO2 (R01238)

Pathways
Aminobenzoate degradation (map00627)
Microbial metabolism in diverse environments (map01120)
Degradation of aromatic compounds (map01220)

Functional classification
Enzymes > 4. Lyases > 4.1  Carbon-carbon lyases > 4.1.1  Carboxy-lyases > 4.1.1.61  4-hydroxybenzoate decarboxylase

Genes in model organisms
Bacillus subtilis subsp. subtilis 168: ubiD

Cross-references
COG: COG0043
GO: 0018799

References
Lupa B et al. Properties of the reversible nonoxidative vanillate/4-hydroxybenzoate decarboxylase from Bacillus subtilis. Can J Microbiol 54:75-81 (2008) doi:10.1139/w07-113
Graf N et al. Identification and characterization of the vanillin dehydrogenase YfmT in Bacillus subtilis 3NA. Appl Microbiol Biotechnol 100:3511-21 (2016) doi:10.1007/s00253-015-7197-6
